MNXR169441: 15-hydroxyprostaglandin dehydrogenase (NAD(+))

Reaction: NADH (MNXM10) + H(+) (MNXM1) + 8-oxoresolvin D1 (MNXM39442) = resolvin D1 (MNXM740385) + NAD(+) (MNXM8)
Mass and charge balanced.
EC numbers: 1.1.1.141 (15-hydroxyprostaglandin dehydrogenase (NAD(+)))

The same reaction in each source database:
- MetaCyc RXN-22268: resolvin D1 + NAD+ => 8-dehydro-resolvin D1 + NADH + H+
- Rhea 50124: resolvin D1 + NAD(+) = 8-oxoresolvin D1 + NADH + H(+)
